EC 3.5.1.21: N-acetyl-beta-alanine deacetylase (BRENDA)
Reaction: N-Acetyl-beta-alanine + H2O = acetate + beta-Alanine
Class: Hydrolases > Acting on carbon-nitrogen bonds, other than peptide bonds > In linear amides
KEGG pathways: beta-Alanine metabolism

Protein:
- pig; Sus sp. [Fujimoto 1968]
- rat; Rattus rattus [Fujimoto 1968]

Substrates and products:
- N-acetyl-beta-alanine + H2O -> beta-alanine + acetate; Sus sp. [Fujimoto 1968]
- N-acetyl-taurine + H2O -> taurine + acetate (reaction rate about 1/3 of that of acetyl-beta-alanine); Sus sp. [Fujimoto 1968]

Activators (+):
- 2-mercaptoethanol (1 mM, activation 6%); Sus sp. [Fujimoto 1968]
- L-cysteine (1 mM, activation 33%); Sus sp. [Fujimoto 1968]

Inhibitors (-):
- AgNO3 (1 mM, 94% inhibition); Sus sp. [Fujimoto 1968]
- CuSO4 (1 mM, 57% inhibition); Sus sp. [Fujimoto 1968]
- ethylenediaminetetraacetate (10 mM, 27% inhibition); Sus sp. [Fujimoto 1968]
- HgCl2 (1 mM, 100% inhibition); Sus sp. [Fujimoto 1968]
- monoiodoacetate (1 mM, 73% inhibition); Sus sp. [Fujimoto 1968]
- p-chloromercuribenzoate (1 mM, 100% inhibition); Sus sp. [Fujimoto 1968]

KM:
- 7.5 mM for N-Acetyl-beta-alanine; Sus sp. [Fujimoto 1968]

Specific activity:
- 33.5 µmol/min/mg (Sephadex G-200 eluate, 100fold purification); Sus sp. [Fujimoto 1968]

Source tissue:
- brain; Rattus rattus [Fujimoto 1968]
- heart; Rattus rattus [Fujimoto 1968]
- kidney; Rattus rattus, Sus sp. [Fujimoto 1968]
- liver; Rattus rattus [Fujimoto 1968]
- spleen; Rattus rattus [Fujimoto 1968]

pH optimum:
- 7.6; Sus sp. [Fujimoto 1968]

Thermal stability:
- 50-70 °C (95% of enzyme activity remains after heating at 50°C for 2 min, 83% activity remains after 60°C heating for 2 min, 30% activity remains after heating at 70°C for 2 min); Sus sp. [Fujimoto 1968]

Purification:
- partially; Sus sp. [Fujimoto 1968]

References:
[Fujimoto 1968] Fujimoto, D.; Koyama, T.; Tamiya, N. N-Acetyl-beta-alanine deacetylase in hog kidney (1968), Biochim. Biophys. Acta, 167, 407-413.